Organism: Rhodobacter sphaeroides 2.4.1
Source: RegPrecise 3
Regulator type: Transcription factor
Regulation mode: repressor
Size: 10 genes in 7 operons
Method: comparative genomics reconstruction; positions are relative to the first gene's start codon

Regulated operons:
- uvrD. Site: GAACGATTGCGGAAC at -56 (score 0.7). Genes: uvrD (RSP_2092): ATP-dependent DNA helicase II.
- imuB. Site: GAACGAAACAGGAAC at -20 (score 0.6). Genes: imuB (RSP_1458): DNA polymerase-like protein PA0670.
- ruvC-ruvA-htpx-ruvB. Site: GTTCCCGCTTCGTGC at -48 (score 5). Genes: ruvC (RSP_0556): Crossover junction endodeoxyribonuclease RuvC (EC 3.1.22.4); ruvA (RSP_0555): Holliday junction DNA helicase RuvA; htpx (RSP_0554): Zn-dependent protease with chaperone function; ruvB (RSP_0553): Holliday junction DNA helicase RuvB.
- uvrA. Site: GTTCATACTATGTTC at -92 (score 4.8). Genes: uvrA (RSP_2966): Excinuclease ABC subunit A.
- PF04055. Site: GTTCCCTTTGCGTTC at -27 (score 4.9). Genes: PF04055 (RSP_2123): Radical SAM domain protein.
- recA. Sites: GTTCGCCTTATGATC at -92 (score 5); GAACATAGGGCGAAC at -64 (score 1.1). Genes: recA (RSP_0452): Recombinase A.
- PF06319. Site: GTTCCCTGTCCGTTC at 10 (score 4.5). Genes: PF06319 (RSP_0751): Transcription elongation factor.

Regulon: LexA regulon
Biological process: SOS response
Effector: DNA damage
Regulator family: LexA
Regulator locus tag: RSP_1997
Regulog: LexA - Rhodobacterales
